Organism: Escherichia coli K-12 MG1655
Source: EcoCyc 27.1

Reactions in order:
1. D-glucopyranose 6-phosphate + NADP+ => 6-phospho D-glucono-1,5-lactone + NADPH + H+ (EC 1.1.1.49)
   enzyme: NADP+-dependent glucose-6-phosphate dehydrogenase, encoded by zwf (b1852); activated by spermidine, Mg2+, a polycation; inhibited by NADPH (competitive), NADH (noncompetitive), NADPH (noncompetitive); Km NADP+ 7.5 µM, D-glucopyranose 6-phosphate 174 µM, NADP+ 20 µM, D-glucopyranose 6-phosphate 200 µM, NADP+ 15 µM, D-glucopyranose 6-phosphate 145 µM; kcat NADP+ 174 /s; evidence: experimental, PMID 14276099, 4401601, 4151756, 22519976, 27010804. Note: The enzyme was first assayed in and later purified from E. coli B [PMID 13093611, 13093612, 13355854, 4392411].  The observed end product inhibition by NADPH [PMID 4151756, 4401601] may have been due to an experimental artifact [PMID 4348919]. However, end product inhibition was later re-established [PMID 22519976].  The cosubstrate preference for the enzyme has been determined; substitution of NAD+ leads to a 410-fold reduction in enzyme performance [PMID 22519976].
2. 6-phospho D-glucono-1,5-lactone + H2O => H+ + D-gluconate 6-phosphate (EC 3.1.1.31)
   enzyme: 6-phosphogluconolactonase, encoded by pgl (b0767); evidence: experimental, PMID 15576773, 15766779, 4902810
3. D-gluconate 6-phosphate + NADP+ => D-ribulose 5-phosphate + CO2 + NADPH (EC 1.1.1.44)
   enzyme: 6-phosphogluconate dehydrogenase, decarboxylating, encoded by gnd (b2029); activated by Mg2+; inhibited by D-ribulose 5-phosphate, ATP (competitive), fructose 1,6-bisphosphate, NADPH (competitive), 5,5'-dithio-bis-2-nitrobenzoate, NADP+ (competitive), p-chloromercuribenzoate, coenzyme A, a heavy metal ion; Km D-gluconate 6-phosphate 93 µM, NADP+ 49 µM, D-gluconate 6-phosphate 26 µM, NADP+ 11 µM; evidence: experimental, PMID 4387807, 35519, 385598, 11946217, 19686854, 4151756. Note: The enzyme was first assayed in E. coli B [PMID 13093611, 13093612, 13355854] and later purified from E. coli MRE 600 [PMID 786365].  In experiments with unpurified and partially purified protein, Mg2+ stimulated activity [PMID 4387807, 4151756], while it did not stimulate activity of the purified enzyme [PMID 35519]. 2-keto-3-deoxy-6-phosphogluconate (KDPG) was identified as a competitive inhibitor of enzymatic activity in crude extracts [PMID 11946217]; however, addition of pentose phosphate pathway-derived metabolites did not provide supporting evidence for a block in the pentose phosphate pathway due to KDPG accumulation [PMID 9503620].  Kinetic modeling of central carbon metabolism suggested that the enzyme may be inhibited by phosphoenolpyruvate. This regulatory interaction has not been experimentally confirmed [PMID 22823407].

Genes (3): zwf, pgl, gnd

Pathway name: pentose phosphate pathway (oxidative branch) I

Identifier: OXIDATIVEPENT-PWY
Pathway class: Pentose Phosphate Pathways
Part of: pentose phosphate pathway
Linked pathways: D-gluconate 6-phosphate -> Entner-Doudoroff shunt; β-D-glucose 6-phosphate -> glycolysis I (from glucose 6-phosphate); D-ribulose 5-phosphate -> pentose phosphate pathway (non-oxidative branch) I
Evidence: experimental
References: PMID 385598

Summary:
The pentose phosphate pathway is an alternative way of oxidizing glucose, and in this pathway the oxidation is coupled to NADPH synthesis. As a result, the pentose phosphate pathway is a major source of reducing equivalents for biosynthesis reactions. The pentose phosphate pathway is also important for the conversion of hexoses to pentoses.

About This Pathway

The pentose phosphate pathway is one of the three essential pathways of central metabolism. It supplies three of E. coli's 13 precursor metabolites (compounds needed for the biosyntheses): D-ribose 5-phosphate, D-sedoheptulose 7-phosphate, and D-erythrose 4-phosphate. Regardless of the carbon source upon which E. coli is growing, some carbon must flow through the pentose phosphate pathway to meet the cell's requirements for these metabolites. In addition, this pathway is an important source of reducing equivalents in the form of NADPH, which is also needed for biosyntheses. The pathway begins with one intermediate of glycolysis, β-D-glucose 6-phosphate, and ends with the formation of two others, β-D-fructofuranose 6-phosphate and D-glyceraldehyde 3-phosphate. 

For convenience, the pentose phosphate pathway is commonly divided into its preliminary oxidative portion, shown here, in which glucose-6-phosphate is oxidized to D-ribulose 5-phosphate, and its subsequent non-oxidative portion in which, through a series of transaldolase and transketolase reactions, ribulose-5-phosphate is converted into fructose-6-phosphate and glyceraldehyde-3-phosphate.
